# Xanthine
Organism: Mus musculus

Receptors in cell-cell communication lists:
- Adora1 (Adenosine receptor A1): listed by MEBOCOST; metabolite receptor; PMID 31675497